Enflurane
Mus musculus, Comparative Toxicogenomics Database, MeSH D004737

Enflurane results in increased activity of protein:
- Alad, Hmox1 (PMID 16309571)

Enflurane results in increased expression of mRNA:
- Alad, Hmox1 (PMID 16309571)
